Possible Homo sapiens genes, matched automatically to the figure's text: C3, ERVK-3, CD55, CD59, CFP

Caption: Activation mechanism for the complement system in Kaposi’s sarcoma-associated herpesvirus (KSHV)-infected cells. (A) The mechanisms for complement activation in latently KSHV-infected cells. Complement regulatory proteins are downregulated in latently KSHV-infected cells, which induce the alternative complement pathway. (B) The mechanisms for complement activation in de novo KSHV infection. In de novo infection of human endothelial cells, the complement regulatory factors are not suppressed. Extracellular vesicles from KSHV-infected cells serve as triggering factors for the deposition of endogenously produced properdin and C3 on the cell surface, which activate the alternative pathway. MAC: membrane attack complex.
Paper: Kaposi’s Sarcoma-Associated Herpesvirus and Host Interaction by the Complement System. Seung-Min Yoo, et al. Pathogens. 2020 Apr;9(4):260. PMC7237997, F2
Pathway figure: Activation mechanism for the complement system in Kaposi’s sarcoma-associated herpesvirus (KSHV)-infected cells
